MNXR207271: reaction in the MetaNetX namespace

Reaction: hydrogencarbonate (MNXM1094693) [side 1] + 2,4-dinitrophenyl-S-glutathione (MNXM1101886) [side 1] + 5-trans-PGA2 (MNXM38302) [side 2] = hydrogencarbonate (MNXM1094693) [side 2] + 2,4-dinitrophenyl-S-glutathione (MNXM1101886) [side 2] + 5-trans-PGA2 (MNXM38302) [side 1]
Mass and charge balanced. Transport between compartments.
Compounds:
- hydrogencarbonate (MNXM1094693; chebi:17544), CHO3, charge -1, SMILES [H]OC(=O)[O-]
- 2,4-dinitrophenyl-S-glutathione (MNXM1101886; chebi:133977), C16H18N5O10S, charge -1, SMILES [NH3+][C@@H](CCC(=O)N[C@@H](CSC1=C([N+](=O)[O-])C=C([N+](=O)[O-])C=C1)C(=O)NCC(=O)[O-])C(=O)[O-]
- 5-trans-PGA2 (MNXM38302; chebi:184988), C20H30O4, charge 0, SMILES CCCCC[C@H](O)/C=C/[C@H]1C=CC(=O)[C@@H]1C/C=C/CCCC(=O)O

The same reaction in each source database:
- VMH r2261: Bicarbonate [cytosol] + 1-(S-Glutathionyl)-2,4-Dinitrobenzene [cytosol] + prostaglandin-a2 [extracellular] => Bicarbonate [extracellular] + 1-(S-Glutathionyl)-2,4-Dinitrobenzene [extracellular] + prostaglandin-a2 [cytosol]
